MNXR197901: 2,2-dialkylglycine decarboxylase (pyruvate)

Reaction: L-alanine (MNXM1105732) + dialkyl ketone (MNXM1364675) + CO2 (MNXM13) = H(+) (MNXM1) + pyruvate (MNXM23) + 2,2-dialkylglycine (MNXM735938)
Mass and charge balanced.
Compounds:
- L-alanine (MNXM1105732; chebi:57972), C3H7NO2, charge 0, SMILES C[C@H]([NH3+])C(=O)[O-]
- dialkyl ketone (MNXM1364675; chebi:18044), CO*2, charge 0, SMILES [*]C([*])=O
- CO2 (MNXM13; chebi:16526), CO2, charge 0, SMILES O=C=O
- H(+) (MNXM1; mnx:PROTON), H, charge 1, SMILES [H+]
- pyruvate (MNXM23; chebi:15361), C3H3O3, charge -1, SMILES CC(=O)C(=O)[O-]
- 2,2-dialkylglycine (MNXM735938; chebi:57689), C2H3NO2*2, charge 0, SMILES [*]C([*])([NH3+])C(=O)[O-]
EC numbers: 4.1.1.64 (2,2-dialkylglycine decarboxylase (pyruvate))

The same reaction in each source database:
- Rhea 16073: 2,2-dialkylglycine + pyruvate + H(+) = dialkyl ketone + L-alanine + CO2
